Organism: Homo sapiens

Complexes listed under this subunit:
[this subunit] x5 [PDB; PDB:9bwg, PDB:9bvj, PDB:5vdi, PDB:9bvh, PDB:9bu2, PDB:9bwb, PDB:9bwj, PDB:9bwc]

Subunit: GLRA3